L-valine biosynthesis in Staphylococcus aureus (strain MRSA252)

Class: Amino-acid biosynthesis

Sub-pathway: L-valine from pyruvate
Step 2 of 4: Ketol-acid reductoisomerase (NADP(+)), gene ilvC (SAR2143), UniProt Q6GF17, EC 1.1.1.86
  (2R)-2,3-dihydroxy-3-methylbutanoate + NADP(+) = (2S)-2-acetolactate + NADPH + H(+) [RHEA:22068]
  (2R,3R)-2,3-dihydroxy-3-methylpentanoate + NADP(+) = (S)-2-ethyl-2-hydroxy-3-oxobutanoate + NADPH + H(+) [RHEA:13493]
  Cofactors: Mg(2+)
  Function: Involved in the biosynthesis of branched-chain amino acids (BCAA). Catalyzes an alkyl-migration followed by a ketol-acid reduction of (S)-2-acetolactate (S2AL) to yield (R)-2,3-dihydroxy-isovalerate. In the isomerase reaction, S2AL is rearranged via a Mg-dependent methyl migration to produce 3-hydroxy-3-methyl-2-ketobutyrate (HMKB). In the reductase reaction, this 2-ketoacid undergoes a metal-dependent reduction by NADPH to yield (R)-2,3-dihydroxy-isovalerate.
  Evidence for the pathway: by sequence model
Step 3 of 4: Dihydroxy-acid dehydratase, gene ilvD (SAR2140), UniProt Q6GF19, EC 4.2.1.9
  (2R)-2,3-dihydroxy-3-methylbutanoate => 3-methyl-2-oxobutanoate + H2O [RHEA:24809]
  (2R,3R)-2,3-dihydroxy-3-methylpentanoate => (S)-3-methyl-2-oxopentanoate + H2O [RHEA:27694]
  Cofactors: [2Fe-2S] cluster, Mg(2+)
  Evidence for the pathway: by sequence model
Step 4 of 4: Probable branched-chain-amino-acid aminotransferase, gene ilvE (SAR0559), UniProt Q6GJB4, EC 2.6.1.42
  L-leucine + 2-oxoglutarate = 4-methyl-2-oxopentanoate + L-glutamate [RHEA:18321]
  L-isoleucine + 2-oxoglutarate = (S)-3-methyl-2-oxopentanoate + L-glutamate [RHEA:24801]
  L-valine + 2-oxoglutarate = 3-methyl-2-oxobutanoate + L-glutamate [RHEA:24813]
  Cofactors: pyridoxal 5'-phosphate
  Function: Acts on leucine, isoleucine and valine.
